Isopentenyl diphosphate biosynthesis via DXP pathway in Gloeobacter violaceus (strain ATCC 29082 / PCC 7421)

Class: Isoprenoid biosynthesis

Sub-pathway: isopentenyl diphosphate from 1-deoxy-D-xylulose 5-phosphate
Step 1 of 6: 1-deoxy-D-xylulose 5-phosphate reductoisomerase, gene dxr (gll2252), UniProt Q7NID1, EC 1.1.1.267
  1-deoxy-D-xylulose 5-phosphate + NADPH + H(+) => 2-C-methyl-D-erythritol 4-phosphate + NADP(+) [RHEA:13717]
  Cofactors: Mg(2+), Mn(2+)
  Function: Catalyzes the NADPH-dependent rearrangement and reduction of 1-deoxy-D-xylulose-5-phosphate (DXP) to 2-C-methyl-D-erythritol 4-phosphate (MEP).
  Evidence for the pathway: by sequence model
Step 2 of 6: 2-C-methyl-D-erythritol 4-phosphate cytidylyltransferase, gene ispD (glr2791), UniProt Q7NGU6, EC 2.7.7.60
  2-C-methyl-D-erythritol 4-phosphate + CTP + H(+) = 4-CDP-2-C-methyl-D-erythritol + diphosphate [RHEA:13429]
  Evidence for the pathway: by sequence model
Step 3 of 6: 4-diphosphocytidyl-2-C-methyl-D-erythritol kinase, gene ispE (gll0102), UniProt Q7NPF3, EC 2.7.1.148
  4-CDP-2-C-methyl-D-erythritol + ATP = 4-CDP-2-C-methyl-D-erythritol 2-phosphate + ADP + H(+) [RHEA:18437]
  Evidence for the pathway: by sequence model
Step 4 of 6: 2-C-methyl-D-erythritol 2,4-cyclodiphosphate synthase, gene ispF (glr3547), UniProt Q7NFH8, EC 4.6.1.12
  4-CDP-2-C-methyl-D-erythritol 2-phosphate = 2-C-methyl-D-erythritol 2,4-cyclic diphosphate + CMP [RHEA:23864]
  Cofactors: a divalent metal cation
  Function: Involved in the biosynthesis of isopentenyl diphosphate (IPP) and dimethylallyl diphosphate (DMAPP), two major building blocks of isoprenoid compounds. Catalyzes the conversion of 4-diphosphocytidyl-2-C-methyl-D-erythritol 2-phosphate (CDP-ME2P) to 2-C-methyl-D-erythritol 2,4-cyclodiphosphate (ME-CPP) with a corresponding release of cytidine 5-monophosphate (CMP).
  Evidence for the pathway: by sequence model
Step 5 of 6: 4-hydroxy-3-methylbut-2-en-1-yl diphosphate synthase (ferredoxin), gene ispG (gll3622), UniProt Q7NFA4, EC 1.17.7.1
  (2E)-4-hydroxy-3-methylbut-2-enyl diphosphate + 2 oxidized [2Fe-2S]-[ferredoxin] + H2O = 2-C-methyl-D-erythritol 2,4-cyclic diphosphate + 2 reduced [2Fe-2S]-[ferredoxin] + H(+) [RHEA:26119]
  Cofactors: [4Fe-4S] cluster
  Function: Converts 2C-methyl-D-erythritol 2,4-cyclodiphosphate (ME-2,4cPP) into 1-hydroxy-2-methyl-2-(E)-butenyl 4-diphosphate.
  Evidence for the pathway: by sequence model
Step 6 of 6: 4-hydroxy-3-methylbut-2-enyl diphosphate reductase, gene ispH (glr3299), UniProt Q7NG74, EC 1.17.7.4
  isopentenyl diphosphate + 2 oxidized [2Fe-2S]-[ferredoxin] + H2O = (2E)-4-hydroxy-3-methylbut-2-enyl diphosphate + 2 reduced [2Fe-2S]-[ferredoxin] + 2 H(+) [RHEA:24488]
  dimethylallyl diphosphate + 2 oxidized [2Fe-2S]-[ferredoxin] + H2O = (2E)-4-hydroxy-3-methylbut-2-enyl diphosphate + 2 reduced [2Fe-2S]-[ferredoxin] + 2 H(+) [RHEA:24825]
  Cofactors: [4Fe-4S] cluster
  Evidence for the pathway: by sequence model
